Ligand: [3H]tiotropium
Type: synthetic organic

Targets:
1. M2 receptor [CHRM2] (antagonist; pKd 10.3; human; PMID 23435542)
2. M3 receptor [CHRM3] (antagonist; pKd 10.7; human; PMID 23435542)